Automatic matches of the figure's words to Homo sapiens gene names (unchecked): IL10, CD274, PDCD1, RPL17

Caption: Mechanism of B7-H1/PD-1 pathway immune evasion. B7-H1/PD-1 pathway has been established as a major mechanism in the resistance of tumor to T cells’ attack. It is probable that a combination of mechanism, rather than a single model of action, can explain this resistance. B7-H1–positive tumor and tumor-associated cells might induce T cell apoptosis, anergy, functional exhaustion, or IL-10 production. Inducible B7-H1 expression by tumor cells in contact with CTLs acts as a “molecular shield” protecting tumor cells from cytotoxic lysis. Even though these mechanisms have been demonstrated in animal models, clinical significance in cancer patients remains poorly studied.
Paper: Inducible Expression of B7-H1 (PD-L1) and Its Selective Role in Tumor Site Immune Modulation. Miguel F. Sanmamed, et al. Cancer J. ;20(4):256-261. PMC4455021, F2
Pathway figure: Mechanism of B7-H1/PD-1 pathway immune evasion
